Reaction: NADP+ + L-Malate <-> Pyruvate + H+ + NADPH + CO2 (SABIO-RK) (part 1 of 2)

Amaranthus retroflexus: malate dehydrogenase (oxaloacetate-decarboxylating) (NADP+) (EC 1.1.1.40).
  NADP+ + L-Malate => Pyruvate + H+ + CO2 + NADPH; tissue leaf; cofactor Mn2+; pH 7.4, 30 °C; Km(L-Malate) 0.0009 M, concentration(NADP+) 0.000154 M, concentration(Mn2+) 0.001 M, concentration(L-Malate) 0.005 M
Amaranthus tricolor: malate dehydrogenase (oxaloacetate-decarboxylating) (NADP+) (EC 1.1.1.40).
  NADP+ + L-Malate => NADPH + H+ + CO2 + Pyruvate; tissue leaf; cofactor Mn2+; pH 7.4, 30 °C; concentration(NADP+) 0.000154 M, concentration(L-Malate) 0.005 M, Km(L-Malate) 0.00082 M, concentration(Mn2+) 0.001 M
Anas platyrhynchos: malate dehydrogenase (oxaloacetate-decarboxylating) (NADP+) (EC 1.1.1.40), ME1 (P28227). Source: Duck liver 'malic' enzyme. Expression in Escherichia coli and characterization of the wild-type enzyme and site-directed mutants (PMID 1622402).
  NADP+ + L-Malate => Pyruvate + CO2 + NADPH; tissue liver; activated by Mn2+; recombinant; pH 7, 30 °C; concentration(Mn2+) 5e-06 to 0.01 M, Km(NADP+) 4.6e-06 M, concentration(NADP+) 5e-06 to 0.0001 M, kcat 160 s^-1, Km(L-Malate) 7.3e-05 M, concentration(L-Malate) 7e-06 to 0.008 M, Kd(Mn2+) 0.00027 M, Kd(Mn2+) 2.4e-06 M
  NADP+ + L-Malate => CO2 + Pyruvate + NADPH; tissue liver; activated by Mn2+; pH 7, 30 °C; kcat 169 s^-1, concentration(L-Malate) 7e-06 to 0.008 M, concentration(Mn2+) 5e-06 to 0.01 M, Km(NADP+) 5e-06 M, Kd(Mn2+) 2.5e-06 M, Kd(Mn2+) 0.00029 M, concentration(NADP+) 5e-06 to 0.0001 M, Km(L-Malate) 8.1e-05 M
  L-Malate + NADP+ => NADPH + CO2 + Pyruvate; tissue liver; activated by Mn2+
Arabidopsis thaliana: malate dehydrogenase (oxaloacetate-decarboxylating) (NADP+) (EC 1.1.1.40), NADP-ME1 (O82191). Source: A comprehensive analysis of the NADP-malic enzyme gene family of Arabidopsis (PMID 16113210).
  L-Malate + NADP+ => NADPH + CO2 + H+ + Pyruvate; recombinant; pH 7.5; kcat 38.7 ± 3.5 s^-1, concentration(L-Malate) 0.01 M, kcat/Km(NADP+) 1.9e+05 M^-1 s^-1, concentration(NADP+) 0 to 0.0005 M, Km(NADP+) 0.0002051 ± 2.26e-05 M
  L-Malate + NADP+ => H+ + CO2 + NADPH + Pyruvate; rate law Hill Cooperativity; recombinant; pH 7.5; concentration(NADP+) 0.0005 M, kcat/Km(L-Malate) 1.3e+04 M^-1 s^-1, kcat 38.7 ± 3.5 s^-1, S_half(L-Malate) 0.00296 ± 0.00033 M, Hill coefficient(L-Malate) 2, concentration(L-Malate) 0 to 0.01 M
Arabidopsis thaliana: malate dehydrogenase (oxaloacetate-decarboxylating) (NADP+) (EC 1.1.1.40), NADP-ME1 (O82191). Source: Arabidopsis thaliana NADP-malic enzyme isoforms: high degree of identity but clearly distinct properties (PMID 18288573).
  NADPH + H+ + Pyruvate + CO2 => L-Malate + NADP+; recombinant; pH 7, 30 °C; Km(Pyruvate) 0.0169 ± 0.0008 M, concentration(Pyruvate) 0 to 0.05 M, kcat/Km(Pyruvate) 980 M^-1 s^-1, concentration(NADPH) 0.0002 M, kcat 16.5 ± 0.8 s^-1, concentration(CO2) 0.002 M
Arabidopsis thaliana: malate dehydrogenase (oxaloacetate-decarboxylating) (NADP+) (EC 1.1.1.40), NADP-ME4 (Q9CA83). Source: A comprehensive analysis of the NADP-malic enzyme gene family of Arabidopsis (PMID 16113210).
  NADP+ + L-Malate => H+ + Pyruvate + CO2 + NADPH; recombinant; pH 7.5; concentration(NADP+) 0 to 0.0005 M, concentration(L-Malate) 0.01 M, Km(NADP+) 1.02e-05 ± 1.2e-06 M, kcat 151.3 ± 12.1 s^-1, kcat/Km(NADP+) 1.48e+07 M^-1 s^-1
  NADP+ + L-Malate => NADPH + Pyruvate + CO2 + H+; recombinant; pH 7.5; concentration(L-Malate) 0 to 0.01 M, Km(L-Malate) 0.00023 ± 2.5e-05 M, kcat/Km(L-Malate) 6.578e+05 M^-1 s^-1, kcat 151.3 ± 12.1 s^-1, concentration(NADP+) 0.0005 M
Arabidopsis thaliana: malate dehydrogenase (oxaloacetate-decarboxylating) (NADP+) (EC 1.1.1.40), NADP-ME4 (Q9CA83). Source: Arabidopsis thaliana NADP-malic enzyme isoforms: high degree of identity but clearly distinct properties (PMID 18288573).
  NADPH + Pyruvate + CO2 + H+ => L-Malate + NADP+; recombinant; pH 7, 30 °C; Km(Pyruvate) 0.0108 ± 0.0023 M, concentration(NADPH) 0.0002 M, concentration(CO2) 0.002 M, concentration(Pyruvate) 0 to 0.05 M, kcat 284.1 ± 12.3 s^-1, kcat/Km(Pyruvate) 2.63e+04 M^-1 s^-1
Arabidopsis thaliana: malate dehydrogenase (oxaloacetate-decarboxylating) (NADP+) (EC 1.1.1.40), NADP-ME2 (Q9LYG3). Source: A comprehensive analysis of the NADP-malic enzyme gene family of Arabidopsis (PMID 16113210).
  L-Malate + NADP+ => H+ + CO2 + NADPH + Pyruvate; recombinant; pH 7.5; kcat/Km(NADP+) 4.5e+06 M^-1 s^-1, concentration(NADP+) 0 to 0.0005 M, Km(NADP+) 7.21e-05 ± 7.2e-06 M, concentration(L-Malate) 0.01 M, kcat 324.1 ± 29.2 s^-1
  L-Malate + NADP+ => Pyruvate + H+ + NADPH + CO2; recombinant; pH 7.5; concentration(NADP+) 0.0005 M, Km(L-Malate) 0.00333 ± 0.00037 M, kcat/Km(L-Malate) 9.73e+04 M^-1 s^-1, concentration(L-Malate) 0 to 0.01 M, kcat 324.1 ± 29.2 s^-1
Arabidopsis thaliana: malate dehydrogenase (oxaloacetate-decarboxylating) (NADP+) (EC 1.1.1.40), NADP-ME2 (Q9LYG3). Source: Arabidopsis thaliana NADP-malic enzyme isoforms: high degree of identity but clearly distinct properties (PMID 18288573).
  CO2 + H+ + NADPH + Pyruvate => L-Malate + NADP+; recombinant; pH 7, 30 °C; concentration(NADPH) 0.0002 M, kcat/Km(Pyruvate) 1.389e+05 M^-1 s^-1, concentration(CO2) 0.002 M, Km(Pyruvate) 0.00054 ± 2e-05 M, kcat 75 ± 3.2 s^-1, concentration(Pyruvate) 0 to 0.05 M
  L-Malate + NADP+ => CO2 + Pyruvate + NADPH + H+
  L-Malate + NADP+ => NADPH + H+ + CO2 + Pyruvate
  L-Malate + NADP+ => CO2 + Pyruvate + H+ + NADPH
  L-Malate + NADP+ => Pyruvate + CO2 + H+ + NADPH
  H+ + CO2 + Pyruvate + NADPH => L-Malate + NADP+
  NADPH + H+ + CO2 + Pyruvate => NADP+ + L-Malate
Arabidopsis thaliana: malate dehydrogenase (oxaloacetate-decarboxylating) (NADP+) (EC 1.1.1.40), NADP-ME3 (Q9XGZ0). Source: A comprehensive analysis of the NADP-malic enzyme gene family of Arabidopsis (PMID 16113210).
  L-Malate + NADP+ => Pyruvate + CO2 + NADPH + H+; recombinant; pH 7.5; Km(NADP+) 6.5e-06 ± 6.2e-07 M, kcat/Km(NADP+) 4.12e+07 M^-1 s^-1, kcat 268.1 ± 24.1 s^-1, concentration(NADP+) 0 to 0.0005 M, concentration(L-Malate) 0.01 M
  L-Malate + NADP+ => H+ + CO2 + Pyruvate + NADPH; recombinant; pH 7.5; kcat/Km(L-Malate) 3.23e+05 M^-1 s^-1, concentration(L-Malate) 0 to 0.01 M, Km(L-Malate) 0.00083 ± 9e-05 M, concentration(NADP+) 0.0005 M, kcat 268.1 ± 24.1 s^-1
Arabidopsis thaliana: malate dehydrogenase (oxaloacetate-decarboxylating) (NADP+) (EC 1.1.1.40), NADP-ME3 (Q9XGZ0). Source: Arabidopsis thaliana NADP-malic enzyme isoforms: high degree of identity but clearly distinct properties (PMID 18288573).
  H+ + CO2 + Pyruvate + NADPH => L-Malate + NADP+; recombinant; pH 7, 30 °C; concentration(Pyruvate) 0 to 0.05 M, kcat/Km(Pyruvate) 4.82e+04 M^-1 s^-1, Km(Pyruvate) 0.00492 ± 0.00021 M, concentration(CO2) 0.002 M, kcat 237 ± 11.1 s^-1, concentration(NADPH) 0.0002 M
Columba livia: malate dehydrogenase (oxaloacetate-decarboxylating) (NADP+) (EC 1.1.1.40).
  NADP+ + L-Malate => Pyruvate + H+ + NADPH + CO2; rate law Substrate inhibition; recombinant; pH 7.4, 30 °C; Ki(L-Malate) 0.008 ± 0.002 M
  NADP+ + L-Malate => CO2 + H+ + NADPH + Pyruvate; rate law Ordered Uni-Bi with dead-end complex; recombinant; pH 7.4, 30 °C; concentration(NADP+) 0.00023 M, Km(Mn2+) 1.2e-06 ± 2e-07 M, concentration(L-Malate) 0.0003 to 0.001 M, Km(L-Malate) 8.54e-05 ± 1.5e-05 M, concentration(Mn2+) 3e-06 to 1.05e-05 M, kcat 369 ± 5 s^-1, Kd(Mn2+) 4.4e-06 ± 1e-07 M
  L-Malate + NADP+ => Pyruvate + H+ + NADPH + CO2; rate law Michaelis-Menten; recombinant; pH 7.4, 30 °C; kcat 369 ± 5 s^-1, Km(NADP+) 3.8e-06 ± 4e-07 M
  L-Malate + NADP+ => Pyruvate + NADPH + H+ + CO2; rate law Competitive inhibition; recombinant; pH 5; concentration(unknown compound) 9.7e-07 M, Ki(Cu2+) 1.54e-05 ± 3.4e-06 M
Columba livia: malate dehydrogenase (oxaloacetate-decarboxylating) (NADP+) (EC 1.1.1.40), ME1 (P40927). Source: Pigeon liver malic enzyme. V. Kinetic studies (PMID 4383636).
  NADP+ + L-Malate => NADPH + H+ + Pyruvate + CO2; tissue liver; cofactor Mg2+; rate law Sequential ordered; pH 7, 28 °C; concentration(L-Malate) 5e-05 to 0.00014 M, concentration(NADP+) 3.4e-06 to 2.27e-05 M, Km(L-Malate) 8.6e-05 ± 5e-06 M, concentration(Mg2+) 0.004 M, Kd(NADP+) 9.6e-07 ± 2e-07 M, Km(NADP+) 1.4e-06 ± 2e-07 M
  L-Malate + NADP+ => H+ + CO2 + NADPH + Pyruvate; tissue liver; cofactor Mg2+; rate law Noncompetitive product inhibition; pH 7, 28 °C; concentration(CO2) 0 to 0.05 M, Km(NADP+) 1.4e-06 ± 2e-07 M, concentration(Mg2+) 0.004 M, Ki(CO2) 0.06 ± 0.002 M, concentration(NADP+) 3e-06 to 2e-05 M, Ki(CO2) 0.022 ± 0.003 M, concentration(L-Malate) 0.0005 M
  Pyruvate + CO2 + NADPH + H+ => NADP+ + L-Malate; tissue liver; cofactor Mg2+; rate law Sequential ordered; pH 7, 28 °C; concentration(CO2) 0.0117 to 0.05 M, Km(NADPH) 2.1e-06 ± 1e-07 M, concentration(Mg2+) 0.004 M, Km(Pyruvate) 6.4e-06 ± 5e-07 M, concentration(Pyruvate) 0.00167 to 0.05 M, Km(CO2) 1.3e-05 ± 1e-06 M, concentration(NADPH) 2.14e-06 to 5.35e-06 M, Kd(NADPH) 1.7e-06 to 3.5e-06 M
  L-Malate + NADP+ => NADPH + Pyruvate + CO2 + H+; tissue liver; cofactor Mg2+; rate law Noncompetitive product inhibition; pH 7, 28 °C; Ki(CO2) 0.016 ± 0.001 M, concentration(CO2) 0 to 0.05 M, concentration(NADP+) 1.13e-05 M, Km(L-Malate) 8.6e-05 ± 5e-06 M, concentration(Mg2+) 0.004 M, Ki(CO2) 0.046 ± 0.005 M, concentration(L-Malate) 5e-08 to 1.5e-07 M
  NADP+ + L-Malate => H+ + NADPH + Pyruvate + CO2; tissue liver; cofactor Mg2+; rate law Uncompetitive product inhibition; pH 7, 28 °C; Km(NADP+) 1.4e-06 ± 2e-07 M, concentration(Mg2+) 0.004 M, Ki(Pyruvate) 0.025 ± 0.001 M, concentration(L-Malate) 0.0005 M, concentration(NADP+) 3e-06 to 2e-05 M, concentration(Pyruvate) 0 to 0.008 M
  L-Malate + NADP+ => H+ + NADPH + CO2 + Pyruvate; tissue liver; cofactor Mg2+; rate law Uncompetitive product inhibition; pH 7, 28 °C; concentration(Mg2+) 0.004 M, Km(L-Malate) 8.6e-05 ± 5e-06 M, concentration(Pyruvate) 0 to 0.001 M, Ki(Pyruvate) 0.014 ± 0.001 M, concentration(NADP+) 1.13e-05 M, concentration(L-Malate) 5e-08 to 1.5e-07 M
  L-Malate + NADP+ => H+ + NADPH + CO2 + Pyruvate; tissue liver; cofactor Mg2+; rate law Competitive product inhibition; pH 7, 28 °C; concentration(NADPH) 0 to 8.03e-06 M, concentration(L-Malate) 0.0005 M, Kd(NADPH) 3.5e-06 ± 2e-07 M, concentration(NADP+) 3e-06 to 2e-05 M, Km(NADP+) 1.4e-06 ± 2e-07 M, concentration(Mg2+) 0.004 M, Ki(NADPH) 2e-06 ± 1e-07 M
  NADP+ + L-Malate => CO2 + Pyruvate + NADPH + H+; tissue liver; cofactor Mg2+; rate law Noncompetitive product inhibition; pH 7, 28 °C; Kd(NADPH) 1.7e-06 ± 4e-07 M, concentration(NADPH) 0 to 8.03e-06 M, Kd(NADPH) 3.1e-06 ± 6e-07 M, Km(L-Malate) 8.6e-05 ± 5e-06 M, concentration(NADP+) 3.5e-06 M, Ki(NADPH) 1.1e-05 ± 1e-06 M, concentration(Mg2+) 0.004 M, concentration(L-Malate) 5e-08 to 1.5e-07 M, Ki(NADPH) 7.9e-06 ± 8e-07 M
  NADP+ + L-Malate => NADPH + Pyruvate + CO2 + H+; tissue liver; cofactor Mg2+; rate law Noncompetitive product inhibition; pH 7, 28 °C; Kd(NADPH) 1e-06 ± 2e-07 M, concentration(NADP+) 1.13e-05 M, Ki(NADPH) 3e-05 ± 3e-06 M, Ki(NADPH) 1.3e-05 ± 1e-06 M, Km(L-Malate) 8.6e-05 ± 5e-06 M, Kd(NADPH) 3.3e-06 ± 5e-07 M, concentration(Mg2+) 0.004 M, concentration(NADPH) 0 to 8.03e-06 M, concentration(L-Malate) 5e-08 to 1.5e-07 M
Digitaria sanguinalis: malate dehydrogenase (oxaloacetate-decarboxylating) (NADP+) (EC 1.1.1.40).
  L-Malate + NADP+ => Pyruvate + NADPH + H+ + CO2; tissue leaf; cofactor Mn2+; pH 7.4, 30 °C; Km(L-Malate) 0.00013 M, concentration(Mn2+) 0.001 M, concentration(NADP+) 0.000154 M, concentration(L-Malate) 0.005 M
Eleusine indica: malate dehydrogenase (oxaloacetate-decarboxylating) (NADP+) (EC 1.1.1.40).
  L-Malate + NADP+ => NADPH + H+ + CO2 + Pyruvate; tissue leaf; cofactor Mn2+; pH 7.4, 30 °C; Km(L-Malate) 0.00105 M, concentration(Mn2+) 0.001 M, concentration(L-Malate) 0.005 M, concentration(NADP+) 0.000154 M
Escherichia coli: malate dehydrogenase (oxaloacetate-decarboxylating) (EC 1.1.1.38), maeA (P26616). Source: Escherichia coli malic enzymes: two isoforms with substantial differences in kinetic properties, metabolic regulation, and structure (PMID 17557829).
  NADP+ + L-Malate => CO2 + H+ + Pyruvate + NADPH; cofactor Mg2+; rate law Hill Cooperativity; recombinant; 30 °C; concentration(Mg2+) 0.01 M, Hill coefficient(NADP+) 1.95, kcat/S_half(NADP+) 1.2e+04 M^-1 s^-1, concentration(L-Malate) 0.01 M, S_half(NADP+) 0.001 ± 7.8e-05 M, kcat 12.4 ± 0.6 s^-1
Escherichia coli: malate dehydrogenase (oxaloacetate-decarboxylating) (NADP+) (EC 1.1.1.40), maeB (P76558). Source: Escherichia coli malic enzymes: two isoforms with substantial differences in kinetic properties, metabolic regulation, and structure (PMID 17557829).
  L-Malate + NADP+ => CO2 + H+ + Pyruvate + NADPH; cofactor Mg2+; rate law Michaelis-Menten; recombinant; 30 °C; Km(NADP+) 4.15e-05 ± 1.5e-06 M, concentration(L-Malate) 0.04 M, kcat/Km(NADP+) 1.6e+06 M^-1 s^-1, concentration(NADP+) 0 to 0.0005 M, concentration(Mg2+) 0.001 M, kcat 66.6 ± 2.5 s^-1
  L-Malate + NADP+ => CO2 + H+ + Pyruvate + NADPH; cofactor Mg2+; rate law Hill Cooperativity; recombinant; 30 °C; concentration(Mg2+) 0.001 M, concentration(NADP+) 0.0005 M, Hill coefficient(L-Malate) 1.42, concentration(L-Malate) 0 to 0.04 M, S_half(L-Malate) 0.00341 ± 0.00025 M
  L-Malate + NADP+ => CO2 + H+ + NADPH + Pyruvate; cofactor Mg2+; rate law Michaelis-Menten; recombinant; 30 °C; Km(Mg2+) 0.00019 ± 1e-05 M, concentration(L-Malate) 0.04 M, concentration(NADP+) 0.0005 M, concentration(Mg2+) 0 to 0.001 M
  H+ + Pyruvate + CO2 + NADPH => L-Malate + NADP+; cofactor Mg2+; rate law Michaelis-Menten; recombinant; 30 °C; Km(Pyruvate) 0.00621 ± 0.0004 M, concentration(CO2) 0.03 M, concentration(Mg2+) 0.001 M, concentration(NADPH) 0.0001 M, kcat 0.38 ± 0.02 s^-1, concentration(Pyruvate) 0 to 0.03 M
  L-Malate + NADP+ => H+ + NADPH + Pyruvate + CO2; cofactor Mg2+
  L-Malate + NADP+ => H+ + CO2 + NADPH + Pyruvate; cofactor Mg2+
Escherichia coli: isocitrate dehydrogenase (NADP+) (EC 1.1.1.42).
  L-Malate + NADP+ => Pyruvate + NADPH + H+ + CO2; rate law Competitive inhibition; pH 7.3, 21 °C; concentration(2-Oxoglutarate) 0.00011 M, Km(L-Malate) 0.0021 M, Ki(2-Oxoglutarate) 0.000225 ± 2.6e-05 M, concentration(Mg2+) 0.005 M, kcat 0.0082 s^-1
Escherichia coli: isocitrate dehydrogenase (NADP+) (EC 1.1.1.42), icd (P08200). Source: Kinetic mechanism of Escherichia coli isocitrate dehydrogenase (PMID 8369299).
  NADP+ + L-Malate => Pyruvate + NADPH + CO2 + H+; cofactor Mg2+; rate law Rapid equilibrium random; pH 7.3, 21 °C; concentration(Mg2+) 0.005 M, kcat 0.0082 s^-1, Km(NADP+) 0.000195 M, Km(L-Malate) 0.0021 M, Ki(L-Malate) 0.0014 M
  L-Malate + NADP+ => CO2 + NADPH + Pyruvate + H+; cofactor Mg2+
  L-Malate + NADP+ => NADPH + H+ + Pyruvate + CO2; cofactor Mg2+
  L-Malate + NADP+ => H+ + Pyruvate + NADPH + CO2; cofactor Mg2+; rate law Noncompetitive product inhibition; pH 7.3, 21 °C; Ki(NADPH) 3.9e-05 ± 4e-05 M, concentration(NADPH) 0.00023 M, kcat 0.0082 s^-1, concentration(Mg2+) 0.005 M, Ki(NADPH) 2.5e-05 ± 8e-06 M, Km(L-Malate) 0.0021 M
  L-Malate + NADP+ => CO2 + H+ + Pyruvate + NADPH; inhibited by 2-Oxoglutarate; cofactor Mg2+; rate law Noncompetitive inhibition; pH 7.3, 21 °C; concentration(2-Oxoglutarate) 0.00156 M, Ki(2-Oxoglutarate) 0.000187 ± 5.1e-05 M, concentration(Mg2+) 0.005 M, Km(NADP+) 0.000195 M, Ki(2-Oxoglutarate) 0.00094 ± 0.00017 M, kcat 0.0082 s^-1
  NADP+ + L-Malate => H+ + Pyruvate + CO2 + NADPH; cofactor Mg2+; rate law Competitive product inhibition; pH 7.3, 21 °C; concentration(Mg2+) 0.005 M, concentration(NADPH) 0.00053 M, kcat 0.0082 s^-1, Km(NADP+) 0.000195 M, Ki(NADPH) 1.5e-05 ± 1e-06 M
  L-Malate + NADP+ => Pyruvate + NADPH + H+ + CO2; cofactor Mg2+; rate law Rapid equilibrium random; pH 7.3, 21 °C; concentration(Mg2+) 0.005 M, Km(NADP+) 0.000195 M, Km(L-Malate) 0.0021 M, Ki(NADP+) 0.000132 M, kcat 0.0082 s^-1
  L-Malate + NADP+ => CO2 + H+ + NADPH + Pyruvate; cofactor Mg2+
Homo sapiens: malate dehydrogenase (oxaloacetate-decarboxylating) (EC 1.1.1.38), ME2 (P23368). Source: Determinants of the dual cofactor specificity and substrate cooperativity of the human mitochondrial NAD(P)+-dependent malic enzyme: functional roles of glutamine 362 (PMID 16757477).
  L-Malate + NADP+ => H+ + CO2 + NADPH + Pyruvate; recombinant; pH 7.4, 30 °C; Km(NADP+) 0.00157 ± 0.00032 M, concentration(L-Malate) 0.01 M, kcat/Km(NADP+) 4270 M^-1 s^-1, kcat 6.71 s^-1
  NADP+ + L-Malate => CO2 + Pyruvate + NADPH + H+; activated by Fumarate; recombinant; pH 7.4, 30 °C; kcat 13.96 s^-1, kcat/Km(NADP+) 1.173e+04 M^-1 s^-1, Km(NADP+) 0.00119 ± 0.00014 M, concentration(Fumarate) 0.003 M, concentration(L-Malate) 0.01 M
  NADP+ + L-Malate => H+ + Pyruvate + NADPH + CO2
  L-Malate + NADP+ => Pyruvate + NADPH + H+ + CO2; activated by Fumarate
  L-Malate + NADP+ => Pyruvate + NADPH + CO2 + H+
  L-Malate + NADP+ => H+ + Pyruvate + CO2 + NADPH; activated by Fumarate
  NADP+ + L-Malate => NADPH + Pyruvate + H+ + CO2
  NADP+ + L-Malate => Pyruvate + CO2 + NADPH + H+; activated by Fumarate
  L-Malate + NADP+ => CO2 + NADPH + Pyruvate + H+; rate law Hill Cooperativity; recombinant; pH 7.4, 30 °C; S_half(L-Malate) 0.0155 ± 0.00078 M, Hill coefficient(L-Malate) 1.94 ± 0.14, concentration(L-Malate) 0 to 0.05 M, concentration(NADP+) 0.001 M
  NADP+ + L-Malate => Pyruvate + H+ + NADPH + CO2; activated by Fumarate; rate law Hill Cooperativity; recombinant; pH 7.4, 30 °C; concentration(L-Malate) 0 to 0.02 M, concentration(Fumarate) 0.003 M, S_half(L-Malate) 0.00431 ± 0.00066 M, concentration(NADP+) 0.001 M, Hill coefficient(L-Malate) 1.15 ± 0.13
  L-Malate + NADP+ => NADPH + H+ + Pyruvate + CO2
  L-Malate + NADP+ => Pyruvate + CO2 + H+ + NADPH; activated by Fumarate
  L-Malate + NADP+ => Pyruvate + NADPH + H+ + CO2
  NADP+ + L-Malate => H+ + Pyruvate + CO2 + NADPH; activated by Fumarate
  NADP+ + L-Malate => H+ + NADPH + CO2 + Pyruvate
  L-Malate + NADP+ => H+ + Pyruvate + NADPH + CO2; activated by Fumarate
  L-Malate + NADP+ => H+ + CO2 + NADPH + Pyruvate; inhibited by ATP; rate law Competitive inhibition; recombinant; pH 7.4, 30 °C; concentration(NADP+) 0.001 M, concentration(ATP) 0 to 0.003 M, Ki(ATP) 0.00033 ± 3e-05 M, concentration(L-Malate) 0.015 M
  NADP+ + L-Malate => H+ + CO2 + NADPH + Pyruvate; inhibited by ATP
  NADP+ + L-Malate => H+ + Pyruvate + NADPH + CO2; inhibited by ATP
  L-Malate + NADP+ => NADPH + H+ + CO2 + Pyruvate; inhibited by ATP
Homo sapiens: malate dehydrogenase (decarboxylating) (EC 1.1.1.39).
  L-Malate + NADP+ => H+ + Pyruvate + NADPH + CO2; rate law Michaelis-Menten; pH 7.5, 25 °C; Km(NADP+) 5e-05 M, Vmax 0.0002717 mol s^-1 g^-1, concentration(L-Malate) 0.005 M
  L-Malate + NADP+ => Pyruvate + CO2 + NADPH + H+; rate law Michaelis-Menten; pH 7.4, 30 °C; Km(L-Malate) 0.00295 ± 0.00015 M, concentration(NADP+) 0.001 M, concentration(Mn2+) 0.005 M, concentration(L-Malate) 0 to 0.02 M
  NADP+ + L-Malate => CO2 + NADPH + Pyruvate + H+; rate law Michaelis-Menten; pH 7.4, 30 °C; concentration(L-Malate) 0 to 0.02 M, concentration(Succinate) 0.005 M, concentration(NADP+) 0.001 M, Km(L-Malate) 0.0029 ± 0.00013 M, concentration(Mn2+) 0.005 M
  L-Malate + NADP+ => H+ + CO2 + Pyruvate + NADPH; rate law Michaelis-Menten; pH 7.4, 30 °C; concentration(Mn2+) 0.005 M, concentration(NADP+) 0 to 0.001 M, Km(NADP+) 0.00078 ± 9e-05 M, concentration(L-Malate) 0.02 M
  NADP+ + L-Malate => CO2 + NADPH + H+ + Pyruvate; rate law Michaelis-Menten; pH 7.4, 30 °C; concentration(L-Malate) 0.02 M, concentration(Mn2+) 0.005 M, Km(NADP+) 0.00078 ± 6e-05 M, concentration(Succinate) 0.005 M, concentration(NADP+) 0 to 0.001 M
Homo sapiens: malate dehydrogenase (oxaloacetate-decarboxylating) (NADP+) (EC 1.1.1.40).
  L-Malate + NADP+ => H+ + CO2 + NADPH + Pyruvate; rate law Michaelis-Menten; pH 7.8, 37 °C; Vmax 0.0009383 mol s^-1 g^-1, Km(L-Malate) 0.00012 M, concentration(L-Malate) 0 to 0.01 M, concentration(NADP+) 0.00025 M
  NADPH + CO2 + H+ + Pyruvate => L-Malate + NADP+; rate law Michaelis-Menten; pH 7.2, 37 °C; concentration(unknown compound) 0.0005 mg/ml, concentration(NADPH) 0.0002 M, concentration(Pyruvate) 0 to 0.05 M, Km(Pyruvate) 0.0059 M, concentration(CO2) 0.075 M, Vmax 0.0007883 mol s^-1 g^-1
  NADPH + H+ + Pyruvate + CO2 => NADP+ + L-Malate; rate law Michaelis-Menten; pH 7.2, 37 °C; Vmax 0.0007883 mol s^-1 g^-1, concentration(unknown compound) 0.0005 mg/ml, concentration(NADPH) 0 to 0.0002 M, concentration(Pyruvate) 0.05 M, concentration(CO2) 0.075 M, Km(NADPH) 5.3e-06 M
  NADP+ + L-Malate => NADPH + Pyruvate + H+ + CO2; rate law Michaelis-Menten; recombinant; pH 7.4, 37 °C; concentration(L-Malate) 0 to 0.0005 M, concentration(NADP+) 0.00012 M, Vmax 0.0006667 katal g^-1, Km(L-Malate) 0.000271 ± 6e-05 M
  NADP+ + L-Malate => NADPH + H+ + CO2 + Pyruvate; rate law Michaelis-Menten; pH 7.4, 37 °C; specific enz. activity 1.033e-07 ± 1e-08 katal g^-1, Vmax 0.0006667 katal g^-1, concentration(NADP+) 0.00012 M, concentration(L-Malate) 0 to 0.0005 M, Km(L-Malate) 0.000316 ± 5.8e-05 M
  NADP+ + L-Malate => NADPH + H+ + Pyruvate + CO2; rate law Michaelis-Menten; pH 7.4, 37 °C; concentration(NADP+) 0.00012 M, Vmax 1.333e-07 ± 3.833e-08 katal g^-1, concentration(L-Malate) 0 to 0.0005 M, Km(L-Malate) 0.000313 ± 2.2e-05 M
  NADP+ + L-Malate => NADPH + CO2 + Pyruvate + H+; rate law Michaelis-Menten; pH 7.4, 37 °C; concentration(NADP+) 0.00012 M, Vmax 1.55e-07 ± 4.167e-08 katal g^-1, Km(L-Malate) 0.000338 ± 9.3e-05 M, concentration(L-Malate) 0 to 0.0005 M
  NADP+ + L-Malate => NADPH + H+ + Pyruvate + CO2; rate law Michaelis-Menten; pH 7.4, 37 °C; Km(L-Malate) 0.000357 ± 8.2e-05 M, concentration(L-Malate) 0 to 0.0005 M, concentration(NADP+) 0.00012 M
  L-Malate + NADP+ => NADPH + Pyruvate + CO2 + H+; rate law Michaelis-Menten; pH 7.4, 37 °C; concentration(NADP+) 0.00012 M, Vmax 0.0009334 katal g^-1, Km(L-Malate) 0.000331 ± 7.3e-05 M, concentration(L-Malate) 0 to 0.0005 M
  NADP+ + L-Malate => CO2 + Pyruvate + H+ + NADPH; rate law Michaelis-Menten; pH 7.5, 30 °C; Km(L-Malate) 0.000246 ± 1.4e-05 M, concentration(NADP+) 0.001 M, concentration(Mn2+) 0.005 M, Vmax 0.0006485 mol s^-1 g^-1
  L-Malate + NADP+ => Pyruvate + H+ + CO2 + NADPH; rate law Michaelis-Menten; pH 7.5, 30 °C; concentration(Mg2+) 0.005 M, Km(L-Malate) 0.000304 ± 1.9e-05 M, concentration(NADP+) 0.001 M
  L-Malate + NADP+ => H+ + NADPH + Pyruvate + CO2; rate law Michaelis-Menten; pH 7.5, 30 °C; concentration(NADP+) 0 to 0.001 M, concentration(Mg2+) 0.005 M, concentration(L-Malate) 0.01 M, Km(NADP+) 5.8e-06 ± 2.5e-07 M
  L-Malate + NADP+ => CO2 + Pyruvate + H+ + NADPH; rate law Michaelis-Menten; pH 7.5, 30 °C; Km(NADP+) 5.8e-06 ± 1.4e-07 M, concentration(NADP+) 0 to 0.001 M, concentration(Mn2+) 0.005 M, concentration(L-Malate) 0.01 M
  L-Malate + NADP+ => H+ + Pyruvate + CO2 + NADPH; pH 7.5, 25 °C; concentration(L-Malate) 0.003 to 0.025 M, Km(NADP+) 7e-06 M, Km(L-Malate) 0.0037 M, concentration(NADP+) 4e-06 to 0.0001 M
  L-Malate + NADP+ => Pyruvate + CO2 + H+ + NADPH; pH 7.5, 25 °C; Km(NADP+) 6.7e-06 M, concentration(NADP+) 4e-06 to 0.0001 M, concentration(L-Malate) 0.003 to 0.025 M, Km(L-Malate) 0.0039 M
  L-Malate + NADP+ => NADPH + H+ + Pyruvate + CO2; pH 7.5, 25 °C; Km(NADP+) 6.9e-06 M, concentration(L-Malate) 0.003 to 0.025 M, Km(L-Malate) 0.0039 M, concentration(NADP+) 4e-06 to 0.0001 M
  L-Malate + NADP+ => CO2 + Pyruvate + H+ + NADPH; pH 7.1, 37 °C; Km(L-Malate) 0.0035 M, Km(NADP+) 1.4e-06 M, concentration(NADP+) 7e-06 to 0.0001 M, concentration(L-Malate) 0.005 to 0.025 M
  L-Malate + NADP+ => CO2 + Pyruvate + H+ + NADPH; pH 7.1, 37 °C; concentration(L-Malate) 0.005 to 0.025 M, concentration(NADP+) 7e-06 to 0.0001 M, Km(L-Malate) 0.0038 M, Km(NADP+) 1.5e-06 M
  L-Malate + NADP+ => NADPH + H+ + CO2 + Pyruvate; pH 7.1, 37 °C; Km(NADP+) 1.5e-06 M, concentration(L-Malate) 0.005 to 0.025 M, Km(L-Malate) 0.0037 M, concentration(NADP+) 7e-06 to 0.0001 M
  L-Malate + NADP+ => Pyruvate + H+ + CO2 + NADPH; pH 7.4, 30 °C; concentration(Mn2+) 0.004 M, Km(L-Malate) 0.000216 ± 0.000155 M, concentration(L-Malate) 0 to 0.0005 M, concentration(NADP+) 0 to 0.00023 M, Km(NADP+) 1.39e-06 ± 2.45e-06 M
Homo sapiens: malate dehydrogenase (oxaloacetate-decarboxylating) (NADP+) (EC 1.1.1.40), ME1 (P48163). Source: Malic enzyme in human liver. Intracellular distribution, purification and properties of cytosolic isozyme (PMID 1935931).
  NADP+ + L-Malate => H+ + NADPH + Pyruvate + CO2; tissue liver; rate law Michaelis-Menten; pH 7.8, 37 °C; concentration(NADP+) 0 to 0.00025 M, Km(NADP+) 9.2e-06 M, concentration(L-Malate) 0.01 M, Vmax 0.0009383 mol s^-1 g^-1
  CO2 + NADPH + Pyruvate + H+ => NADP+ + L-Malate; tissue liver; rate law Michaelis-Menten; pH 7.2, 37 °C; concentration(NADPH) 0.0002 M, concentration(Pyruvate) 0.05 M, concentration(CO2) 0 to 0.075 M, Km(CO2) 0.0279 M, Vmax 0.0007883 mol s^-1 g^-1, concentration(unknown compound) 0.0005 mg/ml
  NADP+ + L-Malate => NADPH + H+ + Pyruvate + CO2; tissue liver; inhibited by Oxaloacetate; rate law Competitive inhibition; pH 7.8, 37 °C; concentration(Oxaloacetate) 0 to 0.001 M, concentration(L-Malate) 0.00025 M, Ki(Oxaloacetate) 0.00062 M, concentration(NADP+) 0.00025 M
Homo sapiens: malate dehydrogenase (oxaloacetate-decarboxylating) (NADP+) (EC 1.1.1.40), ME1 (P48163). Source: Purification and properties of cytosolic and mitochondrial malic enzyme isolated  from human brain (PMID 7757881).
  L-Malate + NADP+ => Pyruvate + H+ + NADPH + CO2; tissue brain; activated by Mn2+; rate law Michaelis-Menten; pH 7.8, 37 °C; concentration(NADP+) 0.00025 M, Km(L-Malate) 0.00024 ± 3e-05 M, concentration(L-Malate) 0 to 0.01 M, concentration(Mn2+) 0.001 M, Vmax 0.001523 mol s^-1 g^-1
  L-Malate + NADP+ => CO2 + H+ + NADPH + Pyruvate; tissue brain; activated by Mg2+; rate law Michaelis-Menten; pH 7.8, 37 °C; concentration(NADP+) 0.00025 M, concentration(L-Malate) 0 to 0.01 M, Vmax 0.001523 mol s^-1 g^-1, Km(L-Malate) 0.00024 ± 5e-05 M, concentration(Mg2+) 0.005 M
  CO2 + NADPH + Pyruvate + H+ => NADP+ + L-Malate; tissue brain; activated by Mn2+; rate law Michaelis-Menten; pH 7.2, 37 °C; concentration(Mn2+) 0.001 M, concentration(Pyruvate) 0 to 0.05 M, Vmax 0.001202 mol s^-1 g^-1, concentration(NADPH) 0.00015 M, concentration(CO2) 0.075 M, Km(Pyruvate) 0.0072 ± 0.0021 M
  L-Malate + NADP+ => Pyruvate + NADPH + H+ + CO2; tissue brain; activated by Mn2+; rate law Michaelis-Menten; pH 7.8, 37 °C; concentration(NADP+) 0 to 0.00025 M, Km(NADP+) 1.39e-06 ± 1.2e-07 M, Vmax 0.001523 mol s^-1 g^-1, concentration(L-Malate) 0.01 M, concentration(Mn2+) 0.001 M
  L-Malate + NADP+ => H+ + Pyruvate + CO2 + NADPH; tissue brain; activated by Mn2+; rate law Catalytic activation; pH 7.8, 37 °C; Km(Mn2+) 1.6e-06 ± 1.4e-07 M, concentration(L-Malate) 0.01 M, concentration(NADP+) 0.00025 M, Vmax 0.001523 mol s^-1 g^-1, concentration(Mn2+) 0 to 0.001 M
  NADP+ + L-Malate => Pyruvate + NADPH + H+ + CO2; tissue brain; activated by Mg2+; rate law Catalytic activation; pH 7.8, 37 °C; concentration(Mg2+) 0 to 0.005 M, Km(Mg2+) 8.5e-05 ± 5e-06 M, Vmax 0.001523 mol s^-1 g^-1, concentration(L-Malate) 0.01 M, concentration(NADP+) 0.00025 M
  Pyruvate + CO2 + NADPH + H+ => L-Malate + NADP+; tissue brain; activated by Mn2+; rate law Michaelis-Menten; pH 7.2, 37 °C; concentration(NADPH) 0 to 0.00015 M, concentration(CO2) 0.075 M, concentration(Mn2+) 0.001 M, Km(NADPH) 3.1e-06 ± 2e-07 M, concentration(Pyruvate) 0.05 M, Vmax 0.001202 mol s^-1 g^-1
  Pyruvate + NADPH + CO2 + H+ => L-Malate + NADP+; tissue brain; activated by Mn2+; rate law Michaelis-Menten; pH 7.2, 37 °C; concentration(Pyruvate) 0.05 M, Km(CO2) 0.023 ± 0.0026 M, Vmax 0.001202 mol s^-1 g^-1, concentration(NADPH) 0.00015 M, concentration(Mn2+) 0.001 M, concentration(CO2) 0 to 0.075 M
Homo sapiens: malate dehydrogenase (oxaloacetate-decarboxylating) (NADP+) (EC 1.1.1.40), ME3 (Q16798). Source: Purification and properties of cytosolic and mitochondrial malic enzyme isolated  from human brain (PMID 7757881).
  L-Malate + NADP+ => NADPH + Pyruvate + H+ + CO2; tissue brain; activated by Mn2+; rate law Michaelis-Menten; pH 7.8, 37 °C; concentration(Mn2+) 0.001 M, Vmax 0.001528 mol s^-1 g^-1, concentration(NADP+) 0.00025 M, Km(L-Malate) 0.00035 ± 5e-05 M, concentration(L-Malate) 0 to 0.01 M
  L-Malate + NADP+ => CO2 + Pyruvate + H+ + NADPH; tissue brain; activated by Mg2+; rate law Michaelis-Menten; pH 7.8, 37 °C; concentration(Mg2+) 0.005 M, concentration(L-Malate) 0 to 0.01 M, Vmax 0.001528 mol s^-1 g^-1, Km(L-Malate) 0.00081 ± 9e-05 M, concentration(NADP+) 0.00025 M
  CO2 + H+ + Pyruvate + NADPH => L-Malate + NADP+; tissue brain; activated by Mn2+
  NADP+ + L-Malate => CO2 + Pyruvate + NADPH + H+; tissue brain; activated by Mn2+; rate law Michaelis-Menten; pH 7.8, 37 °C; concentration(NADP+) 0 to 0.00025 M, Vmax 0.001528 mol s^-1 g^-1, concentration(L-Malate) 0.01 M, Km(NADP+) 2.83e-06 ± 2.1e-07 M, concentration(Mn2+) 0.001 M
  NADP+ + L-Malate => CO2 + H+ + Pyruvate + NADPH; tissue brain; activated by Mg2+; rate law Catalytic activation; pH 7.8, 37 °C; concentration(L-Malate) 0.01 M, Km(Mg2+) 0.00011 ± 1e-05 M, concentration(Mg2+) 0 to 0.005 M, Vmax 0.001528 mol s^-1 g^-1, concentration(NADP+) 0.00025 M
  L-Malate + NADP+ => H+ + NADPH + CO2 + Pyruvate; tissue brain; activated by Mn2+; rate law Catalytic activation; pH 7.8, 37 °C; Km(Mn2+) 4.2e-06 ± 2e-07 M, concentration(L-Malate) 0.01 M, concentration(NADP+) 0.00025 M, Vmax 0.001528 mol s^-1 g^-1, concentration(Mn2+) 0 to 0.001 M
Homo sapiens: malate dehydrogenase (oxaloacetate-decarboxylating) (NADP+) (EC 1.1.1.40), ME3 (Q16798), ME2 (P23368). Source: Malic enzyme in human liver. Intracellular distribution, purification and properties of cytosolic isozyme (PMID 1935931).
  NADP+ + L-Malate => CO2 + Pyruvate + NADPH + H+; tissue liver
  values for wildtype isoenzyme ME1, pH 7.8, 37.0 °C: Km(L-Malate) 0.00012 M, Km(NADP+) 9.2e-06 M
Lipomyces starkeyi: malate dehydrogenase (decarboxylating) (EC 1.1.1.39).
  NADP+ + L-Malate => CO2 + H+ + Pyruvate + NADPH; rate law Michaelis-Menten; recombinant; pH 7.3, 28 °C; concentration(unknown compound) 0.075 mg/ml, kcat 1.2 s^-1, Km(L-Malate) 0.00085 ± 5e-05 M, concentration(NADP+) 0.008 M, Vmax 1.883e-05 mol s^-1 g^-1, concentration(L-Malate) 0.0004 to 0.005 M
  NADP+ + L-Malate => H+ + CO2 + Pyruvate + NADPH; rate law Michaelis-Menten; recombinant; pH 7.3, 28 °C; concentration(unknown compound) 0.075 mg/ml, Vmax 1.883e-05 mol s^-1 g^-1, kcat 1.2 s^-1, concentration(NADP+) 0.01 to 0.03 M, concentration(L-Malate) 0.005 M, Km(NADP+) 0.0074 ± 0.00032 M
Miscanthus sinensis: malate dehydrogenase (oxaloacetate-decarboxylating) (NADP+) (EC 1.1.1.40).
  L-Malate + NADP+ => H+ + CO2 + NADPH + Pyruvate; tissue leaf; cofactor Mn2+; pH 7.4, 30 °C; concentration(Mn2+) 0.001 M, Km(L-Malate) 0.00018 M, concentration(NADP+) 0.000154 M, concentration(L-Malate) 0.005 M
Nicotiana tabacum: malate dehydrogenase (oxaloacetate-decarboxylating) (NADP+) (EC 1.1.1.40).
  NADP+ + L-Malate => H+ + CO2 + NADPH + Pyruvate; tissue leaf; cofactor Mn2+; pH 7.4, 30 °C; concentration(L-Malate) 0.005 M, Km(L-Malate) 0.00099 M, concentration(Mn2+) 0.001 M, concentration(NADP+) 0.000154 M
Oryza sativa: malate dehydrogenase (oxaloacetate-decarboxylating) (NADP+) (EC 1.1.1.40), ME6 (P43279).
  L-Malate + NADP+ => H+ + CO2 + NADPH + Pyruvate; tissue leaf; cofactor Mn2+; rate law Hyperbolic; pH 7.4, 30 °C; concentration(Mn2+) 0.001 M, concentration(NADP+) 0.000154 M, concentration(L-Malate) 0.0005 to 0.01 M, Km(L-Malate) 0.00083 to 0.00089 M
Portulaca oleracea: malate dehydrogenase (oxaloacetate-decarboxylating) (NADP+) (EC 1.1.1.40).
  NADP+ + L-Malate => CO2 + NADPH + Pyruvate + H+; tissue leaf; cofactor Mn2+; pH 7.4, 30 °C; concentration(NADP+) 0.000154 M, concentration(Mn2+) 0.001 M, Km(L-Malate) 0.00026 M, concentration(L-Malate) 0.005 M
Rattus norvegicus: malate dehydrogenase (oxaloacetate-decarboxylating) (NADP+) (EC 1.1.1.40). Source: Purification and some properties of extramitochondrial malic enzyme from rat skeletal muscle (PMID 7437446).
  CO2 + NADPH + Pyruvate => L-Malate + NADP+; tissue skeletal muscle; pH 7.2, 30 °C; concentration(CO2) 0.05 M, concentration(NADPH) 0.00015 M, Km(CO2) 2.4e-05 M, concentration(Pyruvate) 0.01 M, Km(Pyruvate) 0.004 M, Km(NADPH) 6.6e-06 M
  NADP+ + L-Malate => CO2 + NADPH + Pyruvate; tissue skeletal muscle; cofactor Mn2+; pH 7.2, 30 °C; Km(L-Malate) 0.000125 M, Km(Mn2+) 9.5e-06 M, Km(NADP+) 1.1e-05 M, concentration(Mn2+) 0.001 M, concentration(L-Malate) 0.01 M, concentration(NADP+) 0.0005 M
Rattus norvegicus: malate dehydrogenase (oxaloacetate-decarboxylating) (NADP+) (EC 1.1.1.40), Me2 (D3ZJH9). Source: Control of the NADPH supply and GSH recycling for oxidative stress management in hepatoma and liver mitochondria (PMID 30053395).
  NADP+ + L-Malate => NADPH + H+ + Pyruvate + CO2; tissue AS-30D; cofactor Mg2+
  L-Malate + NADP+ => CO2 + NADPH + Pyruvate + H+; tissue liver; cofactor Mg2+
  L-Malate + NADP+ => CO2 + NADPH + Pyruvate + H+; tissue heart; cofactor Mg2+